MALITSKY_ATR1_UP
Arabidopsis thaliana, PlantGSEA

Up-regulated genes in atR1-like cleadc (Table S4 PubmedID:18829985)

Collection: Literature

Genes (89):
- AAO3 (abscisic aldehyde oxidase 3)
- ADT4 (arogenate dehydratase 4)
- ADT5 (arogenate dehydratase 5)
- AKN2 (APS-kinase 2)
- AO1
- AOP1 (2-oxoglutarate (2OG) and Fe(II)-dependent oxygenase superfamily protein)
- AOP3 (2-oxoglutarate-dependent dioxygenase)
- APK (APS kinase)
- APR1 (APS reductase 1)
- APR3 (APS reductase 3)
- APS1 (ATP sulfurylase 1)
- APS3 (Pseudouridine synthase/archaeosine transglycosylase-like family protein)
- ASA1 (anthranilate synthase alpha subunit 1)
- ASB1 (anthranilate synthase beta subunit 1)
- ASP2 (aspartate aminotransferase 2)
- ASP3 (aspartate aminotransferase 3)
- AST56 (STAS domain / Sulfate transporter family)
- AT1G24807 (Glutamine amidotransferase type 1 family protein)
- AT1G24909 (Glutamine amidotransferase type 1 family protein)
- AT1G25083 (Glutamine amidotransferase type 1 family protein)
- AT1G25155 (Glutamine amidotransferase type 1 family protein)
- AT1G48860 (RNA 3'-terminal phosphate cyclase/enolpyruvate transferase, alpha/beta)
- AT2G04400 (Aldolase-type TIM barrel family protein)
- AT2G25450 (2-oxoglutarate (2OG) and Fe(II)-dependent oxygenase superfamily protein)
- AT2G45300 (RNA 3'-terminal phosphate cyclase/enolpyruvate transferase, alpha/beta)
- AT4G02610 (Aldolase-type TIM barrel family protein)
- AT5G43450 (2-oxoglutarate (2OG) and Fe(II)-dependent oxygenase superfamily protein)
- AT5G57890 (Glutamine amidotransferase type 1 family protein)
- AT5G66120 (3-dehydroquinate synthase)
- ATMS1 (Cobalamin-independent synthase family protein)
- BCAT4 (branched-chain aminotransferase4)
- BIO1 (adenosylmethionine-8-amino-7-oxononanoate transaminase)
- BIO2 (Radical SAM superfamily protein)
- BIOF (biotin F)
- c-NAD-MDH2 (Lactate/malate dehydrogenase family protein)
- CBL (cystathionine beta-lyase)
- CORI3 (Tyrosine transaminase family protein)
- CSY2 (citrate synthase 2)
- CYP79B2 (cytochrome P450, family 79, subfamily B, polypeptide 2)
- CYP79B3 (cytochrome P450, family 79, subfamily B, polypeptide 3)
- CYP79F1 (cytochrome p450 79f1)
- CYP79F2 (cytochrome P450, family 79, subfamily F, polypeptide 2)
- CYP83A1 (cytochrome P450, family 83, subfamily A, polypeptide 1)
- CYP83B1 (cytochrome P450, family 83, subfamily B, polypeptide 1)
- DFB (DHFS-FPGS homolog B)
- DHS1 (3-deoxy-D-arabino-heptulosonate 7-phosphate synthase 1)
- EDA36 (Pyridoxal phosphate (PLP)-dependent transferases superfamily protein)
- EDA9 (D-3-phosphoglycerate dehydrogenase)
- EMB1144 (chorismate synthase, putative / 5-enolpyruvylshikimate-3-phosphate phospholyase)
- GLT1 (NADH-dependent glutamate synthase 1)
- GLU2 (glutamate synthase 2)
- HMT3 (homocysteine S-methyltransferase 3)
- HSK (homoserine kinase)
- ICDH (isocitrate dehydrogenase)
- IMS2 (2-isopropylmalate synthase 2)
- MEE32 (dehydroquinate dehydratase, putative / shikimate dehydrogenase)
- MOT2 (sulfate transmembrane transporter)
- MS2 (methionine synthase 2)
- MTO1 (Pyridoxal phosphate (PLP)-dependent transferases superfamily protein)
- MYB122 (myb domain protein 122)
- MYB34 (myb domain protein 34)
- MYB51 (myb domain protein 51)
- NIT3 (nitrilase 3)
- OASB (O-acetylserine (thiol) lyase B)
- OASC (O-acetylserine (thiol) lyase isoform C)
- PAI1 (phosphoribosylanthranilate isomerase 1)
- PAI2 (phosphoribosylanthranilate isomerase 2)
- PAI3 (phosphoribosylanthranilate isomerase 3)
- PMDH1 (peroxisomal NAD-malate dehydrogenase 1)
- SAM1 (S-adenosylmethionine synthetase 1)
- SDH1-1 (succinate dehydrogenase 1-1)
- SERAT2;1 (serine acetyltransferase 2;1)
- SERAT2;2 (serine acetyltransferase 2;2)
- SHM4 (serine hydroxymethyltransferase 4)
- SHM7 (serine hydroxymethyltransferase 7)
- SIR (sulfite reductase)
- SK2 (shikimate kinase 2)
- SOT16 (sulfotransferase 16)
- SOT17 (sulfotransferase 17)
- SOT18 (desulfo-glucosinolate sulfotransferase 18)
- SULTR1;2 (sulfate transporter 1;2)
- SULTR2;1 (slufate transporter 2;1)
- SULTR4;1 (sulfate transporter 4.1)
- SULTR4;2 (sulfate transporter 4;2)
- SUR1 (Tyrosine transaminase family protein)
- TRP1
- TSB1 (tryptophan synthase beta-subunit 1)
- TSB2 (tryptophan synthase beta-subunit 2)
- UGT74B1 (UDP-glucosyl transferase 74B1)
